# TNFAIP8
Organism: Homo sapiens
Source: UniProt family, family

Members (4):
1. TNFAIP8, TNFAIP8L1, TNFAIP8L2, TNFAIP8L3